TMEM167A (transmembrane protein 167A)
Signalling relations curated in SPIKE. Organism: Homo sapiens.

Upstream: MYC activates (+) TMEM167A by transcription regulation. MYC putative target genes [Zeller 2006, PMID 17093053]